EXOC5 (exocyst complex component 5)
Signalling relations curated in SPIKE. Organism: Homo sapiens.

Interacts with: RALA (IP) [PMID 16713569]; MTREX (IP) [PMID 16713569]; PRKCG (IP) [PMID 16713569]; DOT1L (IP) [PMID 16713569]; ARF6 (IP) [PMID 16713569]; RNF40 (IP) [PMID 16713569]; ARID1A (IP) [PMID 16713569]; HSP90AA1 (IP) [PMID 16713569]; LMNB1 (IP) [PMID 16713569]; RREB1 (IP) [PMID 16713569]; EXOC8 (IP) [PMID 16713569]; UBR3 (IP) [PMID 16713569]; EIF4G2 (IP) [PMID 16713569]; NR1H3 (IP) [PMID 16713569]; RAD50 (IP) [PMID 16713569]; COPG1 (IP) [PMID 16713569]; SOS2 (IP) [PMID 16713569]; SULF2 (IP) [PMID 16713569]; EXOC6 (IP) [PMID 16713569]; CHCHD2 (IP) [PMID 16713569]; YWHAZ (IP) [PMID 16713569]; TARDBP (IP) [PMID 16713569]; ZNF622 (IP) [PMID 16713569]; NUP214 (IP) [PMID 16713569]; ELAC2 (IP) [PMID 16713569]
Interacts with: DMD (IP) [PMID 16713569]; EXOC4 (IP) [PMID 16713569]